Smallbone2013 - Colon Crypt cycle - Version 0 (BioModels BIOMD0000000520)

Organism: Murinae
Publication: PMID 24354351
Annotated as: GO:0048863

Smallbone2013 - Colon Crypt cycle - Version 0
This model is described in the article:
A mathematical model of the colon crypt capturing compositional dynamic interactions between cell types
Kieran Smallbone, Bernard M. Corfe
Int J Exp Pathol. 2014 Feb;95(1):1-7.
Abstract:
Models of the development and early progression of colorectal cancer are based upon understanding the cycle of stem cell turnover, proliferation, differentiation and death. Existing crypt compartmental models feature a linear pathway of cell types, with little regulatory mechanism. Previous work has shown that there are perturbations in the enteroendocrine cell population of macroscopically normal crypts, a compartment not included in existing models. We show that existing models do not adequately recapitulate the dynamics of cell fate pathways in the crypt. We report the progressive development, iterative testing and fitting of a developed compartmental model with additional cell types, and which includes feedback mechanisms and cross-regulatory mechanisms between cell types. The fitting of the model to existing data sets suggests a need to invoke cross-talk between cell types as a feature of colon crypt cycle models.

Compartments: crypt (size 1) BTO:0000305

Species
- N0: initial 1.75445; CL:0000034
- N1: initial 43.8147; CL:0000034
- N2: initial 27.4559; CL:0000034

Reactions
1. N0 death: N0 => (nothing)
   modifier: N0
   rate = d0 * N0
2. N0 differentiation: N0 => N0 + N1
   modifier: N0
   rate = (b0 + c0 * N0 / (N0 + m0)) * N0
3. N0 renewal: N0 => 2 N0
   modifier: N0
   rate = a0 * N0
4. N1 death: N1 => (nothing)
   modifier: N1
   rate = d1 * N1
5. N1 differentiation: N1 => N1 + N2
   modifier: N1
   rate = (b1 + c1 * N1 / (N1 + m1)) * N1
6. N1 renewal: N1 => 2 N1
   modifier: N1
   rate = a1 * N1
7. N2 death: N2 => (nothing)
   modifier: N2
   rate = d2 * N2

Rules and equations
- T = N0 + N1 + N2

Parameters
d0 = 0.1 per day; b0 = 0.218 per day; c0 = 1 per day; m0 = 2.92408 cell; a0 = 0.1 per day; d1 = 0.263 per day; b1 = 0.547 per day; c1 = 1 per day; m1 = 29.2408 cell; a1 = 0.239255 per day; d2 = 1.83 per day